Glyphosate
Xenopus laevis, Comparative Toxicogenomics Database, MeSH D000097797

Glyphosate results in decreased expression of mRNA:
- EGR2, SHH, TUBB2B (PMID 20695457)

Effects on cell and tissue processes:
- Glyphosate results in decreased anterior/posterior axis specification, embryo, in Embryo, Nonmammalian, Axis, Cervical Vertebra (PMID 20695457)
- Glyphosate results in decreased neural crest cell development, in Embryo, Nonmammalian, Neural Crest (PMID 20695457)
- Glyphosate affects regulation of cartilage development, in Embryo, Nonmammalian, Skull Base, Cartilage (PMID 20695457)
